Organism: Homo sapiens

Ligands in cell-cell communication lists:
24-Epibrassinolide: listed by MetaLinksDB; metabolite binding; score 360
ADP: listed by MetaLinksDB; metabolite binding; score 360
Adenosine triphosphate: listed by MetaLinksDB; metabolite binding; score 561
Glycerol: listed by MetaLinksDB; metabolite binding; score 343
L-Fucose: listed by MetaLinksDB; metabolite binding; score 510
PG(16:0/18:0): listed by MetaLinksDB; metabolite binding; score 586
Polyethylene glycol: listed by MetaLinksDB; metabolite binding; score 457
Sodium: listed by MetaLinksDB; metabolite binding; score 376; score 377

Receptor: TLR10
Protein name: Toll-like receptor 10